ARHGAP15
Organism: Homo sapiens
Identifier: Q53QZ3
Protein name: Rho GTPase-activating protein 15

Regulation collected from pathway and interaction resources:
PAK2 (Serine/threonine-protein kinase PAK 2) acts on ARHGAP15 [PhosphoSite; PMID 23760270]
TGFBR1 (TGF-beta receptor type-1) acts on ARHGAP15 [HPRD, PhosphoPoint; PMID 15761153]
AR (Androgen receptor) regulates transcription of ARHGAP15 [HTRIdb; PMID 20610535]
FOXP3 (Forkhead box protein P3) regulates transcription of ARHGAP15 [HTRIdb; PMID 20554955]
Phosphorylation at Ser4 by PAK2 [PhosphoSite]
Phosphorylation at Ser41 by PAK2 [PhosphoSite]
Phosphorylation at Ser43 by PAK2 [PhosphoSite]
Phosphorylation at Ser292 by PAK2 [PhosphoSite]

Intercellular roles and location: intracellular